Reaction: tRNA(Trp) + ATP + L-tryptophan = diphosphate + AMP + L-Tryptophanyl-tRNA(Trp)
Not balanced or not checked.

The same reaction in each source database:
- Rhea: tRNA(Trp) + L-tryptophan + ATP = L-tryptophyl-tRNA(Trp) + AMP + diphosphate + H(+)

Names: tryptophan--tRNA ligase
EC numbers: 6.1.1.2 (tryptophan--tRNA ligase)
Source identifiers: Rhea 24080
MetaNetX MNXR166322
